Pathway figure: Subgroup specific actionable molecular pathway in MB
Paper: Medulloblastoma under Siege: Genetic and Molecular Dissection Concerning Recent Advances in Therapeutic Strategies. Zeal D Rawal, et al. J Pediatr Neurosci. 2020 Jul-Sep;15(3):175-182. PMC7847103, Figure 1
Automatic matches of the figure's words to Homo sapiens gene names (unchecked): SHH, TGFBR2, SMO, SMAD4, SUFU, APC, GLI1, GLI2, SMAD3, SMAD2, GSK3B, CTNNB1

Caption: Subgroup specific actionable molecular pathway in MB. (A) Activated canonical wingless (WNT) signaling in the WNT subgroup. Recurrently, mutated signaling intermediates are highlighted with cross symbol. (B) Integrated genomics approaches delineate recurrent alterations affecting sonic hedgehog (SHH) subgroup. (C) Recurrent SCNA suggests TGF-β signaling as a potential therapeutic target Group 3 MB. Recurrently, mutated signaling intermediates are highlighted with cross symbol. Solid and dashed arrows indicate positive and negative signaling effects, respectively
